Curated chemical-gene interactions, Comparative Toxicogenomics Database
Organism: Mus musculus

The compound analog results in increased expression of mRNA:
- Abl1, Ddit3, Gadd45a, Gadd45g, Mlh3, Ppp1r15a (PMID 27773722)

Compound: 4-phenylcoumarin (MeSH C094411)
